Congenital generalized lipodystrophy
Homo sapiens pathway, WikiPathways WP5101
Classified as: disease pathway; congenital generalized lipodystrophy type 3; congenital generalized lipodystrophy type 4; congenital generalized lipodystrophy type 2; congenital generalized lipodystrophy; congenital generalized lipodystrophy type 1

Congenital generalized lipodystrophy (CGL) is divided into four subtypes. Type 1 is mainly caused by mutations in AGPAT2 gene, subtype 2 by BSCL2 mutations, type  3 by CAV1 mutations and type 4 by CAVIN1 mutations. 

Patients with CGL show a near total absence of body fat which starts either at birth or shortly after. There are also metabolic abnormalities. Type 1 CGL shows loss of metabolically active adipose tissue. Type 2 CGL has a general absence of adipose tissue. Patients with type 3 CGL show vitamin D resistance, hypocalcemia, hypomagnesemia and have a short stature. Patients with type 4 CGL show myopathy, skeletal abnormalities, cardiac arrhythmias, pyloric stenosis and gastrointestinal motility problems.

Interactions:
- Congenital generalized lipodystrophy (CGL) -> CGL type 4
- Congenital generalized lipodystrophy (CGL) -> CGL type 1
- Congenital generalized lipodystrophy (CGL) -> CGL type 2
- Congenital generalized lipodystrophy (CGL) -> CGL type 3
- Glycerol-3-phosphate (AGPAT2) -> Lysophosphatidic acid (catalysed by GPAT3; PMID 28588114)
- Lysophosphatidic acid => Phosphatidic acid (catalysed by AGPAT2; PMID 28588114, 29908837)
- Phosphatidic acid => Diacylglycerol (catalysed by Seipin (BSCL2), LPIN3:LPIN2:LPIN1 complex; PMID 28588114, 31351098, 33203880)
- Diacylglycerol => Triacylglycerol (catalysed by DGAT2:DGAT1 complex; PMID 28588114)
- Triacylglycerol -| IRS1 (PMID 23443243)
- IRS1 stimulates PI3K (PIK3CA) (PMID 30328953)
- PI3K (PIK3CA) stimulates AKT2 (PMID 30328953)
- AKT2 -> Adipogenesis (PMID 30328953)
- INS stimulates CAVIN1 (PMID 31126986)
- INS binds IRS1 (PMID 30328953)
- CAVIN1 -> CGL type 4 (PMID 29989768, 26239609)
- CAVIN1 binds CAV1 (PMID 26239609)
- CAV1 -> CGL type 3 (PMID 29989768, 26239609)
- CAV1 binds CAV1:CAVIN1 complex (PMID 26239609)
- CAV1:CAVIN1 complex stimulates Translocates FA to lipid droplets (PMID 28476236)
- CAV1:CAVIN1 complex binds IRS1 (Binds to receptor; PMID 27852311)
- GPAT3 -> Loss of metabolically active adipose tissue (PMID 32094408)
- GPAT3 -> Loss of lipid droplet formation (PMID 32094408)
- Loss of metabolically active adipose tissue -> CGL type 1 (PMID 29989768)
- Loss of lipid droplet formation -> CGL type 2 (PMID 29989768, 31351098)
- BSCL2 -> Loss of lipid droplet formation (PMID 29989768, 31351098)
- BSCL2 drives transcription or translation of Seipin (BSCL2) (PMID 31708432, 27879284)
- HIF1A stimulates AGPAT2 (PMID 29908837)
- AGPAT2 -> Loss of metabolically active adipose tissue (PMID 29989768, 27408775)
- FYN binds GRB2 (catalysed by CAV1:CAVIN1 complex; PMID 9741627)
- LPIN3:LPIN2:LPIN1 complex is linked to Loss of metabolically active adipose tissue (PMID 29989768)
- ITGB4 stimulates [RAS-ERK] (catalysed by GRB2; PMID 9741627, 27009876)
- [RAS-ERK] stimulates Cell cycle progression (PMID 17126425)

Genes and proteins (18): IRS1, DGAT2, PIK3CA, DGAT1, GPAT3, AKT2, ITGB4, GRB2, INS, HIF1A, CAV1, BSCL2, FYN, CAVIN1, AGPAT2, LPIN3, LPIN2, LPIN1

Metabolites: Triacylglycerol, Phosphatidic acid, Diacylglycerol, Lysophosphatidic acid

Linked pathways: RAS-ERK
Diagram labels: Mutations; Methylatioin; Metabolite; Gene/protein; Pathway; Disease
Notes on components:
- Seipin (BSCL2): Protein of BSCL2
- CAVIN1: Also known as PTRF
References:
- Salo VT et al. (2016) Seipin regulates ER-lipid droplet contacts and cargo delivery. EMBO J. PMID 27879284
- Gao M et al. (2019) The biogenesis of lipid droplets: Lipids take center stage. Prog Lipid Res. PMID 31351098
- Czech MP et al. (2013) Insulin signalling mechanisms for triacylglycerol storage. Diabetologia. PMID 23443243
- Machado-Neto JA et al. (2018) Insulin Substrate Receptor (IRS) proteins in normal and malignant hematopoiesis. Clinics (Sao Paulo). PMID 30328953
- Xu L et al. (2016) Caveolin-1 is a checkpoint regulator in hypoxia-induced astrocyte apoptosis via Ras/Raf/ERK pathway. Am J Physiol Cell Physiol. PMID 27009876
- Wary KK et al. (1998) A requirement for caveolin-1 and associated kinase Fyn in integrin signaling and anchorage-dependent cell growth. Cell. PMID 9741627
- Song L et al. (2020) Proto-oncogene Src links lipogenesis via lipin-1 to breast cancer malignancy. Nat Commun. PMID 33203880
- Lightbourne M et al. (2017) Genetics of Lipodystrophy. Endocrinol Metab Clin North Am. PMID 28476236
- Sim MFM et al. (2020) Oligomers of the lipodystrophy protein seipin may co-ordinate GPAT3 and AGPAT2 enzymes to facilitate adipocyte differentiation. Sci Rep. PMID 32094408
- Akinci B et al. (2000) Lipodystrophy Syndromes: Presentation and Treatment . PMID 29989768
- Driver T et al. (2017) Two Glycerol-3-Phosphate Dehydrogenases fromChlamydomonasHave Distinct Roles in Lipid Metabolism. Plant Physiol. PMID 28588114
- McCubrey JA et al. (2007) Roles of the Raf/MEK/ERK pathway in cell growth, malignant transformation and drug resistance. Biochim Biophys Acta. PMID 17126425
- Cautivo KM et al. (2016) AGPAT2 is essential for postnatal development and maintenance of white and brown adipose tissue. Mol Metab. PMID 27408775
- Triantafyllou EA et al. (2018) Expression of AGPAT2, an enzyme involved in the glycerophospholipid/triacylglycerol biosynthesis pathway, is directly regulated by HIF-1 and promotes survival and etoposide resistance of cancer cells under hypoxia. Biochim Biophys Acta Mol Cell Biol Lipids. PMID 29908837
- Patni N et al. (2015) Congenital generalized lipodystrophies--new insights into metabolic dysfunction. Nat Rev Endocrinol. PMID 26239609
- Wang H et al. (2019) Cavin-1/PTRF mediates insulin-dependent focal adhesion remodeling and ameliorates high-fat diet-induced inflammatory responses in mice. J Biol Chem. PMID 31126986
- Chung J et al. (2019) LDAF1 and Seipin Form a Lipid Droplet Assembly Complex. Dev Cell. PMID 31708432
- Nwosu ZC et al. (2016) Caveolin-1 in the regulation of cell metabolism: a cancer perspective. Mol Cancer. PMID 27852311